MNXR200461: reaction in the MetaNetX namespace

Reaction: UDP (MNXM1102128) + alpha-D-GlcA-(1->6)-alpha-D-Glc-(1->2)-alpha-L-Rha-(1->3)-alpha-L-Rha-(1->3)-beta-L-Rha-(1->4)-alpha-D-Glc-PP-Und (MNXM1560106) + H(+) (MNXM1) = UDP-alpha-D-glucuronate (MNXM1104890) + alpha-D-Glc-(1->2)-alpha-L-Rha-(1->3)-alpha-L-Rha-(1->3)-beta-L-Rha-(1->4)-alpha-D-Glc-PP-Und (MNXM1560105)
Mass and charge balanced.
Compounds:
- UDP (MNXM1102128; chebi:58223), C9H11N2O12P2, charge -3, SMILES O=C1C=CN([C@@H]2O[C@H](COP(=O)([O-])OP(=O)([O-])[O-])[C@@H](O)[C@H]2O)C(=O)N1
- alpha-D-GlcA-(1->6)-alpha-D-Glc-(1->2)-alpha-L-Rha-(1->3)-alpha-L-Rha-(1->3)-beta-L-Rha-(1->4)-alpha-D-Glc-PP-Und (MNXM1560106; metacycM:CPD-26538), C91H147O35P2, charge -3, SMILES C/C=C(/C)CC/C=C(/C)CC/C=C(/C)CC/C=C(/C)CC/C=C(/C)CC/C=C(/C)CC/C=C(/C)CC/C=C(/C)CC/C=C(\C)CC/C=C(\C)CC/C=C(\C)COP(=O)([O-])OP(=O)([O-])O[C@H]1O[C@H](CO)[C@@H](O[C@H]2O[C@@H](C)[C@H](O)[C@@H](O[C@@H]3O[C@@H](C)[C@H](O)[C@@H](O[C@@H]4O[C@@H](C)[C@H](O)[C@@H](O)[C@H]4O[C@H]4O[C@H](CO[C@H]5O[C@H](C(=O)[O-])[C@@H](O)[C@H](O)[C@H]5O)[C@@H](O)[C@H](O)[C@H]4O)[C@H]3O)[C@H]2O)[C@H](O)[C@H]1O
- H(+) (MNXM1; mnx:PROTON), H, charge 1, SMILES [H+]
- UDP-alpha-D-glucuronate (MNXM1104890; chebi:58052), C15H19N2O18P2, charge -3, SMILES O=C1C=CN([C@@H]2O[C@H](COP(=O)([O-])OP(=O)([O-])O[C@H]3O[C@H](C(=O)[O-])[C@@H](O)[C@H](O)[C@H]3O)[C@@H](O)[C@H]2O)C(=O)N1
- alpha-D-Glc-(1->2)-alpha-L-Rha-(1->3)-alpha-L-Rha-(1->3)-beta-L-Rha-(1->4)-alpha-D-Glc-PP-Und (MNXM1560105; metacycM:CPD-26537), C85H140O29P2, charge -2, SMILES C/C=C(/C)CC/C=C(/C)CC/C=C(/C)CC/C=C(/C)CC/C=C(/C)CC/C=C(/C)CC/C=C(/C)CC/C=C(/C)CC/C=C(\C)CC/C=C(\C)CC/C=C(\C)COP(=O)([O-])OP(=O)([O-])O[C@H]1O[C@H](CO)[C@@H](O[C@H]2O[C@@H](C)[C@H](O)[C@@H](O[C@@H]3O[C@@H](C)[C@H](O)[C@@H](O[C@@H]4O[C@@H](C)[C@H](O)[C@@H](O)[C@H]4O[C@H]4O[C@H](CO)[C@@H](O)[C@H](O)[C@H]4O)[C@H]3O)[C@H]2O)[C@H](O)[C@H]1O
EC numbers: 2.4.1

The same reaction in each source database:
- MetaCyc RXN-23998: UDP-alpha-D-glucuronate + alpha-D-Glc-(1->2)-alpha-L-Rha-(1->3)-alpha-L-Rha-(1->3)-beta-L-Rha-(1->4)-alpha-D-Glc-PP-Und => alpha-D-GlcA-(1->6)-alpha-D-Glc-(1->2)-alpha-L-Rha-(1->3)-alpha-L-Rha-(1->3)-beta-L-Rha-(1->4)-alpha-D-Glc-PP-Und + UDP + H+
